Organism: Streptococcus pneumoniae (strain P1031)

Sub-pathway: L-valine from pyruvate
Step 2 of 4: Ketol-acid reductoisomerase (NADP(+)), gene ilvC (SPP_0477), UniProt C1CIU7, EC 1.1.1.86
  (2R)-2,3-dihydroxy-3-methylbutanoate + NADP(+) = (2S)-2-acetolactate + NADPH + H(+) [RHEA:22068]
  (2R,3R)-2,3-dihydroxy-3-methylpentanoate + NADP(+) = (S)-2-ethyl-2-hydroxy-3-oxobutanoate + NADPH + H(+) [RHEA:13493]
  Cofactors: Mg(2+)
  Evidence for the pathway: by sequence model
Step 3 of 4: Dihydroxy-acid dehydratase, gene ilvD (SPP_2182), UniProt C1CNA5, EC 4.2.1.9
  (2R)-2,3-dihydroxy-3-methylbutanoate => 3-methyl-2-oxobutanoate + H2O [RHEA:24809]
  (2R,3R)-2,3-dihydroxy-3-methylpentanoate => (S)-3-methyl-2-oxopentanoate + H2O [RHEA:27694]
  Cofactors: [2Fe-2S] cluster, Mg(2+)
  Function: Functions in the biosynthesis of branched-chain amino acids. Catalyzes the dehydration of (2R,3R)-2,3-dihydroxy-3-methylpentanoate (2,3-dihydroxy-3-methylvalerate) into 2-oxo-3-methylpentanoate (2-oxo-3-methylvalerate) and of (2R)-2,3-dihydroxy-3-methylbutanoate (2,3-dihydroxyisovalerate) into 2-oxo-3-methylbutanoate (2-oxoisovalerate), the penultimate precursor to L-isoleucine and L-valine, respectively.
  Evidence for the pathway: by sequence model

Pathway: L-valine biosynthesis (amino-acid biosynthesis) in Streptococcus pneumoniae (strain P1031).
